Pathway figure: A basic anthocyanin biosynthetic pathway
Paper: The Synergistic Effects of Environmental and Genetic Factors on the Regulation of Anthocyanin Accumulation in Plant Tissues. Van Giap Do, et al. Int J Mol Sci. 2023 Aug;24(16). PMC10454628, F1
Candidate Homo sapiens genes, from OCR of the figure and alias matching: PAM, LRIT1, SHCBP1, HPT, MRS2, UTS2R, SLC14A2, TTPA, UEVLD, RBBP6, PRKRA, ZNF415, NTSR1, LYST, PHGDH

Caption: (A) A basic anthocyanin biosynthetic pathway. PAL, phenylalanine ammonia lyase; CHS, chalcone synthase; CHI, chalcone isomerase; F3H, flavanone 3-hydroxylase; F3′H, flavonoid 3′-hydroxylase; F3′,5′H, flavonoid 3′,5′-hydroxylase; DFR, dihydroflavonol 4-reductase; ANS, anthocyanidin synthase; UFGT, UDP-glucose: flavonoid glucosyltransferase. (B) Binary vectors for transient expression of MdCHS, MdANS, and MdUFGT1. The pICH31070 vector, a TMV-based 3′ pro-vector module carrying these three genes. pICH20155, a TMV-based 5′ pro-vector for targeting signal. pICH14011, an integrase module for recombination 5′ and 3′ pro-vectors modules. LB and RB, left and right borders; Pact, Arabidopsis actin 2 promoter; RdRp, RNA-dependent RNA polymerase; MP, movement protein; CP, coat protein; Apo, apoplast targeting presequence; int, intron; AttP and AttB, recombination sites; Tnos, nos terminator; 3 NTR, 3 nontranslated regions. (C) The T-DNA region of binary vectors for stable expression of MdCHS. RB, T-DNA right border; 3′-UTR, 3′-untranslated region of the rice α-amylase 3D gene; 35S-p, cauliflower mosaic viral (CaMV) 35S promoter; hptII, hygromycin phosphotransferase; 35S polyA, the terminator of 35S gene; LB, T-DNA left border
